MNXR133977: urea carboxylase

Reaction: hydrogencarbonate (MNXM1094693) + ATP (MNXM3) + acetamide (MNXM4428) = Unknown (MNXM1104963) + ADP (MNXM40333) + phosphate (MNXM9)
Not balanced or not checked.
Compounds:
- hydrogencarbonate (MNXM1094693; chebi:17544), CHO3, charge -1, SMILES [H]OC(=O)[O-]
- ATP (MNXM3; chebi:30616), C10H12N5O13P3, charge -4, SMILES NC1=NC=NC2=C1N=CN2[C@@H]1O[C@H](COP(=O)([O-])OP(=O)([O-])OP(=O)([O-])[O-])[C@@H](O)[C@H]1O
- acetamide (MNXM4428; chebi:27856), C2H5NO, charge 0, SMILES CC(N)=O
- Unknown (MNXM1104963; sabiorkM:7)
- ADP (MNXM40333; chebi:456216), C10H12N5O10P2, charge -3, SMILES NC1=NC=NC2=C1N=CN2[C@@H]1O[C@H](COP(=O)([O-])OP(=O)([O-])[O-])[C@@H](O)[C@H]1O
- phosphate (MNXM9; chebi:43474), HO4P, charge -2, SMILES [H]OP(=O)([O-])[O-]
EC numbers: 6.3.4.6 (urea carboxylase)

The same reaction in each source database:
- SABIO-RK 9764: ATP + Hydrogencarbonate + Acetamide = Unknown + ADP + Phosphate
